Compound: Ethion
KEGG compound C18725

Properties
* Formula: C9H22O4P2S4
* Exact mass: 383.9876
* Mol weight: 384.49

Classification
* Pesticides > Pesticides > Insecticides > Organophosphorus insecticides

Cross-references
* CAS: 563-12-2
* PubChem: 124489399
